A compound

## Properties
- Formula: C6H12O8S
- Exact mass: 244.0253
- Mol weight: 244.22

## Reactions
- this compound + NAD+ <=> 6-Deoxy-6-sulfo-D-glucono-1,5-lactone + NADH + H+ (R11036, EC 1.1.1.390)
- this compound + Reduced FMN + Oxygen <=> 6-Dehydro-D-glucose + FMN + Sulfite + H2O (R13017, EC 1.14.14.181)

This compound is Sulfoquinovose.
KEGG compound C20829
Also called: 6-Sulfo-D-quinovose; 6-Deoxy-6-sulfo-D-glucopyranose; 6-Deoxy-6-sulfo-D-glucose

## Cross-references
- CAS: 3458-06-8
- PubChem: 254741295
- PDB-CCD: R7R[PDBj] YZT[PDBj]
